EC 2.1.1.283: emodin O-methyltransferase

Class: Transferases (EC 2.-.-.-) > Transferring one-carbon groups (EC 2.1.-.-) > Methyltransferases (EC 2.1.1.-)
Reaction catalysed:
- emodin + S-adenosyl-L-methionine = questin + S-adenosyl-L-homocysteine + H(+)
Rhea reactions: emodin + S-adenosyl-L-methionine = questin + S-adenosyl-L-homocysteine + H(+) (RHEA:36643)
Comments:
- The enzyme is involved in biosynthesis of the seco-anthraquinone (+)-geodin.
Pathways recorded on its proteins:
- Secondary metabolite biosynthesis (2)

Swiss-Prot proteins (2 in 2 organisms):
- Aspergillus fumigatus (strain ATCC MYA-4609 / CBS 101355 / FGSC A1100 / Af293) (Neosartorya fumigata): tpcA (Q4WQZ7)
- Aspergillus terreus (strain NIH 2624 / FGSC A1156): gedA (Q0CCY5)
